Candidate Homo sapiens genes, from OCR of the figure and alias matching: INS, PDK1, PDK2

Caption: Pathophysiological mechanisms of insulin resistance in the vasculature. In pathological conditions: 1. High concentrations of saturated free fatty acids in the extracellular milieu impair SERCA pump activity, decreasing luminal Ca2+ levels in the Sarco/Endoplasmic Reticulum. 2. This condition triggers the unfolded protein response (UPR), involved in the activation of IRE-BIP, whose interaction with TRAF induces JNK activation. 3. In addition, high concentrations of saturated free fatty acids increase mitochondrial β-Oxidation and the generation of ROS, which also favors the activation of JNK. 4. JNK phosphorylates the insulin receptor and the IRS on serine residues (pS), blocking the PI3K/Akt signaling pathway as a mechanism of insulin resistance in blood vessels. The decreased bioavailability of NO levels reduces the activity of SERCA pump and BKCa channels indirectly by preventing PKG activation, which impairs vasorelaxation. Akt, Protein kinase B; BIP, Binding immunoglobulin protein; BKCa, large conductance Ca2+ activated K+ channels; eNOS, endothelial nitric oxide synthase; Ins: Insulin; IRS, Insulin receptor substrate; IRE, inositol-requiring endoribonuclease-1; JNK, c-Jun amino-terminal kinase; PDK1/2, Phosphoinositide-dependent protein kinase-1/2; PI3K, Phosphatidylinositol-3-kinase; PKG, protein kinase G; PIP2, Phosphatidylinositol bisphosphate; PIP3, Phosphatidylinositol trisphosphate; ROS, Reactive oxygen species; SERCA, sarco/endoplasmic reticulum Ca2+-ATPase; TRAF, TNF receptor-associated factor. Created in BioRender
Paper: Insulin resistance, Ca2+ signaling alterations and vascular dysfunction in prediabetes and metabolic syndrome. Tatiana Romero-García, et al. Front Physiol. 2025;16(NA). PMC12185281, F3
Pathway figure: Pathophysiological mechanisms of insulin resistance in the vasculature
